Autocatalytic cleavage
Organism: Homo sapiens
Source: UniProt keyword, keyword

Members (65):
1. 113, ADGRE2, ADGRL1, AGA, AMD1, ASPRV1, ASRGL1, BACE2, C1R, CAPN1, CAPN8, CASP6, CLCA1, CLCA2, CLCA4, CORIN, CTSE, DAG1, DHH, ERVK-10, ERVK-19, ERVK-21, ERVK-24, ERVK-25, ERVK-6, ERVK-7, ERVK-8, ERVK-9, ESPL1, FAM111A, FURIN, HCFC1, HERVK, HJV, HMCES, HTRA2, IHH, KLK14, KLK6, LPA, MASP1, MASP2, MBTPS1, MMP1, MMP2, MMP20, MUC1, MUC2, MUC3B, MYRF
2. NAAA, NUP98, OMA1, PCSK9, PKD1, PLA2G1B, RGMA, RGMB, SHH, SPRTN, TASP1, TMPRSS2, TMPRSS3, TPP1, USP1